# Phenylethylamine
Organism: Mus musculus

Receptors in cell-cell communication lists:
Taar1 (Trace amine-associated receptor 1): listed by MEBOCOST; metabolite receptor